Curated lipid reactions of one Homo sapiens enzyme (SwissLipids):

- ATP + 1,2-diacyl-sn-glycero-3-phospho-1D-myo-inositol => ADP + 1,2-diacyl-sn-glycero-3-phospho-1D-myo-inositol-4-phosphate + H+ [RHEA:19878]

Name of this entry: PI4KA (Phosphatidylinositol 4-kinase alpha, P42356, 2), Homo sapiens.